Organism: Trichoderma reesei (Filamentous fungus) (Hypocrea jecorina)

Sub-pathway: UMP from orotate
Step 1 of 2: Orotate phosphoribosyltransferase, gene ura5, UniProt P21846, EC 2.4.2.10
  orotidine 5'-phosphate + diphosphate = orotate + 5-phospho-alpha-D-ribose 1-diphosphate [RHEA:10380]
Step 2 of 2: Orotidine 5'-phosphate decarboxylase, gene ura3, UniProt P21594, EC 4.1.1.23
  orotidine 5'-phosphate + H(+) = UMP + CO2 [RHEA:11596]

Pathway: UMP biosynthesis via de novo pathway (pyrimidine metabolism) in Trichoderma reesei (Filamentous fungus) (Hypocrea jecorina).
